Organism: Homo sapiens

Regulation collected from pathway and interaction resources:
1. AURKB (Aurora kinase B) activates (majority of sources) or inhibits [this gene product] [HPRD, PhosphoNetworks, PhosphoPoint, PhosphoSite, RLIMS-P, SIGNOR, SPIKE, Sparser, Wang, dbPTM, iPTMnet, phosphoELM; PMID 14960279, 14972678, 15064354, 17567953, 19632184, 26148251, 34062782, 15630414]
2. PLK1 (Serine/threonine-protein kinase PLK1) activates (majority of sources) or inhibits [this gene product] [PhosphoSite, REACH, RLIMS-P, SIGNOR, Sparser, iPTMnet; PMID 25504441, 24931513, 26206521, 21078677]
3. PAK1 (Serine/threonine-protein kinase PAK 1) inhibits [this gene product] [HPRD, PhosphoSite, REACH, RLIMS-P, SIGNOR, Sparser, iPTMnet; PMID 14960279, 23055517, 28007610]
4. ANAPC1+ANAPC10+ANAPC11+ANAPC13+ANAPC2+ANAPC4+ANAPC5+ANAPC7+CDC16+CDC23+CDC26+CDC27 complex inhibits [this gene product] [SIGNOR; PMID 24510915, 25504441]
5. AURKA (Aurora kinase A) inhibits [this gene product] [RLIMS-P, SIGNOR, Sparser; PMID 18434591, 26941326]
6. CDK1 (Cyclin-dependent kinase 1) inhibits [this gene product] [PhosphoSite, RLIMS-P, SIGNOR, iPTMnet; PMID 20368358, 29230353]
7. ATM (Serine-protein kinase ATM) acts on [this gene product] [SPIKE; PMID 17525332]
8. Signalling regulators without a cited paper, each inhibits [this gene product]: BIRC5, CDCA8, INCENP [Wang]
9. E2F1 (Transcription factor E2F1) activates (majority of sources) or inhibits [this gene product] [ARACNe-GTEx, ExTRI, NTNU.Curated, TFactS, TRRUST, DoRothEA confidence A; PMID 18440323, 23610368]
10. FOXP3 (Forkhead box protein P3) regulates transcription of [this gene product] [HTRIdb; PMID 20554955]
11. SP1 (Transcription factor Sp1) induces transcription of [this gene product] [ExTRI, TFactS, TRRUST, DoRothEA confidence A; PMID 18440323]
12. Phosphorylation at Ser95 by AURKB [KEA, PhosphoNetworks, PhosphoSite, SIGNOR, dbPTM, phosphoELM; PMID 14960279, 17567953]
13. Phosphorylation at Ser109 by AURKB [PhosphoSite]
14. Phosphorylation at Ser111 by PAK1 [HPRD, PhosphoSite, REACH, SIGNOR, Sparser; PMID 23055517, 28007610]; AURKB [HPRD, PhosphoSite, SIGNOR; PMID 17567953]
15. Phosphorylation at Ser115 by AURKB [HPRD, PhosphoNetworks, PhosphoSite]
16. Phosphorylation at Ser192 by AURKB [PhosphoNetworks, PhosphoSite, RLIMS-P, SIGNOR, Sparser; PMID 17567953, 26148251, 34062782]; PAK1 [PhosphoSite, RLIMS-P, SIGNOR, Sparser; PMID 23055517, 28007610]
17. Phosphorylation at Thr537 by CDK1 [PhosphoSite, RLIMS-P, SIGNOR; PMID 20368358, 29230353]
18. Phosphorylation at Ser621 by PLK1 [PhosphoSite, REACH, RLIMS-P, SIGNOR, Sparser; PMID 24931513, 25504441]
19. Phosphorylation at Ser632 by PLK1 [PhosphoSite, REACH, SIGNOR; PMID 25504441]
20. Phosphorylation at Ser633 by PLK1 [PhosphoSite, REACH, RLIMS-P, SIGNOR; PMID 25504441]
21. Phosphorylation at Ser715 by PLK1 [PhosphoSite, REACH, RLIMS-P, SIGNOR, Sparser; PMID 24931513, 26206521]
22. Binding partners, no direction known: APP [HINT, InnateDB; PMID 21244100, 21832049]; [this gene product] [HINT, HPRD, Lit-BM-17; PMID 11466324, 25915621]; MAPRE1 [HINT, IntAct, LMPID; PMID 19543227, 19632184, 23001180, 26496610, 35271311]

Intercellular roles and location: intracellular

Target: KIF2C
Identifier: Q99661
Protein name: Kinesin-like protein KIF2C